Ortholog: uncharacterized protein
KEGG ortholog K09149
